Myo7a (MGI:MGI:104510)
Organism: Mus musculus
Type: Gene Ontology causal activity model

Annotated activities:
- Myo7a acts causally upstream of or within pigment granule transport [mutant phenotype: PMID 15572405]
- Myo7a acts causally upstream of or within visual perception [mutant phenotype: PMID 11222540]
- Myo7a acts causally upstream of or within inner ear receptor cell stereocilium organization (occurs in organ of Corti) [mutant phenotype: PMID 18339676]
- Myo7a acts causally upstream of or within inner ear receptor cell differentiation [mutant phenotype: PMID 9680294]
- Myo7a acts causally upstream of or within sensory perception of sound [mutant phenotype: PMID 9680294]
- Myo7a acts causally upstream of or within phagocytosis [mutant phenotype: PMID 12743369]
- Myo7a acts causally upstream of or within inner ear auditory receptor cell differentiation [mutant phenotype: PMID 11753415]
- Myo7a acts causally upstream of or within mechanoreceptor differentiation [mutant phenotype: PMID 17567809]
- Myo7a acts causally upstream of or within intracellular protein transport [mutant phenotype: PMID 10414956]
- Myo7a acts causally upstream of or within inner ear development [mutant phenotype: PMID 9435277]
- Myo7a acts causally upstream of or within auditory receptor cell stereocilium organization (occurs in organ of Corti; occurs in cochlear inner hair cell) [mutant phenotype: PMID 17050716]
- Myo7a acts causally upstream of or within auditory receptor cell stereocilium organization (occurs in cochlear outer hair cell; occurs in organ of Corti) [mutant phenotype: PMID 17050716]
- Myo7a acts causally upstream of or within phagolysosome assembly [mutant phenotype: PMID 12743369]
- Myo7a acts causally upstream of or within pigment granule localization [mutant phenotype: PMID 14609561]
- Myo7a acts causally upstream of or within cell projection organization [mutant phenotype: PMID 9435277]
- Myo7a acts causally upstream of or within cochlea development (results in development of organ of Corti) [mutant phenotype: PMID 13336002]
- Myo7a acts causally upstream of or within inner ear morphogenesis [mutant phenotype: PMID 5795329]
- Myo7a acts causally upstream of or within auditory receptor cell stereocilium organization [mutant phenotype: PMID 11753415]
- Myo7a acts causally upstream of or within sensory perception [mutant phenotype: PMID 11162241]
- Myo7a acts causally upstream of or within sensory perception of light stimulus [mutant phenotype: PMID 14609561]
- Myo7a has protein binding; input Mycbp2 [physical interaction: PMID 15976448]
- Myo7a has protein binding; input Adgrv1 [physical interaction: PMID 17567809]
- Myo7a has protein binding; input Shroom2 [physical interaction: PMID 17666436]
- Myo7a has protein binding; input Ush2a [physical interaction: PMID 17567809]
- Myo7a has protein binding; input Ush1g [physical interaction: PMID 15590703]
- Myo7a has protein binding; input Pcdh15 [physical interaction: PMID 16481439]
- Myo7a has protein binding; input Ush1c [physical interaction: PMID 15590703]
- Myo7a has protein domain specific binding; input Shroom2 [physical interaction: PMID 17666436]
- Myo7a has spectrin binding [sequence orthology: PMID 23704327]
Other statements:
- Myo7a (located in apical plasma membrane) [direct assay: PMID 9620764]
- Myo7a (located in cytoplasm (part of cochlear inner hair cell)) [direct assay: PMID 20016102]
- Myo7a (located in cytoplasm) [direct assay: PMID 15590703]
- Myo7a (located in melanosome) [direct assay: PMID 15572405]
- Myo7a (located in microvillus) [sequence orthology: PMID 7568224]
- Myo7a (located in photoreceptor connecting cilium) [direct assay: PMID 10414956]
- Myo7a (located in stereocilium (part of cochlear inner hair cell)) [direct assay: PMID 20016102]
- Myo7a (located in stereocilium (part of cochlear outer hair cell; part of organ of Corti)) [direct assay: PMID 16481439]
- Myo7a (located in stereocilium (part of inner ear vestibular component; part of vestibular hair cell)) [direct assay: PMID 12485990]
- Myo7a (located in stereocilium (part of organ of Corti; part of cochlear inner hair cell)) [direct assay: PMID 16481439]